Pathway: glycogen biosynthesis
Organism: Kocuria rhizophila (strain ATCC 9341 / DSM 348 / NBRC 103217 / DC2201)

Class: Glycan biosynthesis

Member: Glucose-1-phosphate adenylyltransferase, gene glgC (KRH_12720), UniProt B2GHR6, EC 2.7.7.27
  alpha-D-glucose 1-phosphate + ATP + H(+) = ADP-alpha-D-glucose + diphosphate [RHEA:12120]
  Evidence for the pathway: by sequence model
